Caption: MCLA-145 is shown binding to PD-L1 expressed on a tumor cell or APC (depicted in pink) and CD137 expressed on a T effector cell (depicted in green). Engagement of MCLA-145 results in clustering of CD137 molecules on the surface of the effector T cell and downstream activation of the NF-kB signaling pathway. In addition, engagement of PD-L1 by MCLA-145 blocks interaction with its receptor PD-1 reversing PD-1 dependent suppression of downstream signaling from the T cell receptor complex. The net effect of MCLA-145 binding in trans to tumor cell/APC and T effector cells is shown: upregulation of CD137 (on T cells) and PD-L1 (on tumor cells and APCs), the release of pro-inflammatory cytokines from effector T cells resulting in T cell differentiation and expansion and activation of effector T cells to promote cytotoxic attack of tumor cells.
Paper: A human CD137×PD-L1 bispecific antibody promotes anti-tumor immunity via context-dependent T cell costimulation and checkpoint blockade. Cecile Geuijen, et al. Nat Commun. 2021;12:4445. PMC8295259, F7
Pathway figure: The MCLA-145 mechanism of action
